Regulator: TOG1
Species: Saccharomyces cerevisiae S288C
Database: Saccharomyces Genome Database
Regulator gene: YER184C, Tog1p

Activated targets (8):
- ICL1 (YER065C), isocitrate lyase 1: cellular response to oleic acid; chromatin immunoprecipitation-PCR, cellular response to oleic acid
- POX1 (YGL205W), acyl-CoA oxidase: cellular response to oleic acid; chromatin immunoprecipitation-PCR, cellular response to oleic acid
- POT1 (YIL160C), acetyl-CoA C-acyltransferase: cellular response to oleic acid; chromatin immunoprecipitation-PCR, cellular response to oleic acid
- FOX2 (YKR009C), bifunctional hydroxyacyl-CoA dehydrogenase/enoyl-CoA hydratase FOX2: cellular response to oleic acid; chromatin immunoprecipitation-PCR, cellular response to oleic acid
- PCK1 (YKR097W), phosphoenolpyruvate carboxykinase PCK1: cellular response to oleic acid; chromatin immunoprecipitation-PCR, cellular response to oleic acid
- IDP2 (YLR174W), isocitrate dehydrogenase (NADP(+)) IDP2: cellular response to oleic acid; chromatin immunoprecipitation-PCR, cellular response to oleic acid
- FBP1 (YLR377C), fructose 1,6-bisphosphate 1-phosphatase: cellular response to oleic acid; chromatin immunoprecipitation-PCR, cellular response to oleic acid
- MLS1 (YNL117W), malate synthase MLS1: cellular response to oleic acid; chromatin immunoprecipitation-PCR, cellular response to oleic acid
